IQSEC2
Type: protein
Organism: Homo sapiens
Identifier: Q5JU85
Protein name: IQ motif and SEC7 domain-containing protein 2

Targets:
- IQSEC2 up-regulates Excitatory_synaptic_transmission (phenotype) (indirect). PMID 27009485
- IQSEC2 up-regulates the activity of ARF6 as a guanine nucleotide exchange factor. PMID 18164504
- IQSEC2 up-regulates the quantity of AMPA (protein family) by relocalization. PMID 27009485
- IQSEC2 up-regulates the activity of DLG4 by relocalization. PMID 18164504
- IQSEC2 up-regulates the quantity of GRIA1 by relocalization. PMID 27009485
- IQSEC2 up-regulates the quantity of GRIA2 by relocalization. PMID 27009485
- IQSEC2 up-regulates the quantity of GRIA3 by relocalization. PMID 27009485
- IQSEC2 up-regulates the quantity of GRIA4 by relocalization. PMID 27009485